# HIF-1 signaling pathway - Homo sapiens (human)
KEGG pathway hsa04066
Organism: Homo sapiens (human) (Eukaryotes > Animals > Mammals > Primates)
Class: Environmental Information Processing > Signal transduction

Hypoxia-inducible factor 1 (HIF-1) is a transcription factor that functions as a master regulator of oxygen homeostasis. It consists of two subunits: an inducibly-expressed HIF-1alpha subunit and a constitutively-expressed HIF-1beta subunit. Under normoxia, HIF-1 alpha undergoes hydroxylation at specific prolyl residues which leads to an immediate ubiquitination and subsequent proteasomal degradation of the subunit. In contrast, under hypoxia, HIF-1 alpha subunit becomes stable and interacts with coactivators such as p300/CBP to modulate its transcriptional activity. Eventually, HIF-1 acts as a master regulator of numerous hypoxia-inducible genes under hypoxic conditions. The target genes of HIF-1 encode proteins that increase O2 delivery and mediate adaptive responses to O2 deprivation. Despite its name, HIF-1 is induced not only in response to reduced oxygen availability but also by other stimulants, such as nitric oxide, or various growth factors.

## Interactions and regulation
IL6 activates IL6R.
IL6R indirectly activates STAT3.
STAT3 induces expression of HIF1A.
IFNG activates IFNGR1/IFNGR2.
IFNGR1/IFNGR2 indirectly activates NFKB1/RELA.
NFKB1/RELA induces expression of HIF1A.
EGF/IGF1/INS activates EGFR group (EGFR, ERBB2, IGF1R, INSR).
EGFR group indirectly activates MAP2K1/MAP2K2 and PIK3CA group (PIK3CA, PIK3CB, PIK3CD, PIK3R1, PIK3R2, PIK3R3, P3R3URF-PIK3R3).
MAP2K1/MAP2K2 activates MAPK1/MAPK3.
MAPK1/MAPK3 activates MKNK2/MKNK1.
MAPK1/MAPK3 inhibits EIF4EBP1.
MKNK2/MKNK1 activates EIF4E/EIF4E1B/EIF4E2.
EIF4EBP1 inhibits EIF4E/EIF4E1B/EIF4E2.
PIK3CA group activates AKT3/AKT1/AKT2.
AKT3/AKT1/AKT2 indirectly activates MTOR.
MTOR activates RPS6KB1/RPS6KB2.
MTOR inhibits EIF4EBP1.
RPS6KB1/RPS6KB2 activates RPS6.
Lipopolysaccharide activates TLR4.
TLR4 indirectly activates NFKB1/RELA.
The complex of VHL + RBX1 + ELOB + ELOC inhibits HIF1A by ubiquitination.
Nitric oxide inhibits EGLN2/EGLN3/EGLN1.
EGLN2/EGLN3/EGLN1 activates HIF1A.
Oxygen activates EGLN2/EGLN3/EGLN1.
Fe2+ activates EGLN2/EGLN3/EGLN1.
The complex of ARNT + CREBBP/EP300 + HIF1A induces expression of TIMP1, LTBR, EPO, TF, TFRC, VEGFA, FLT1, EGF, SERPINE1, ANGPT1/ANGPT2/ANGPT4, TEK, EDN1, NOS2, NOS3, HMOX1, NPPA, SLC2A1, PDK1, HK1 group (HK1, HK2, HK3, HKDC1), PFKL/PFKM/PFKP, GAPDH, ALDOA/ALDOB/ALDOC, PGK1/PGK2, PFKFB3, LDHAL6A group (LDHAL6A, LDHA, LDHB, LDHC, LDHAL6B), BCL2, CDKN1A/CDKN1B and ENO1/ENO2/ENO3.
Ascorbate activates EGLN2/EGLN3/EGLN1.
2-Oxoglutarate activates EGLN2/EGLN3/EGLN1.
CYBB activates Superoxide.
Superoxide activates PLCG1/PLCG2.
PLCG1/PLCG2 activates Diacylglycerol and D-myo-Inositol 1,4,5-trisphosphate.
Diacylglycerol activates PRKCA/PRKCB/PRKCG.
PRKCA/PRKCB/PRKCG activates MTOR.
PRKCA/PRKCB/PRKCG inhibits EGLN2/EGLN3/EGLN1.
Calcium cation activates CAMK2A group (CAMK2A, CAMK2B, CAMK2D, CAMK2G).
CAMK2A group activates CREBBP/EP300.
PDK1 inhibits PDHA1/PDHA2/PDHB by phosphorylation.

## Genes
AKT3 (10000): AKT serine/threonine kinase 3 [K04456; EC 2.7.11.1]
CDKN1A (1026): cyclin dependent kinase inhibitor 1A [K06625]
CDKN1B (1027): cyclin dependent kinase inhibitor 1B [K06624]
P3R3URF-PIK3R3 (110117499): P3R3URF-PIK3R3 readthrough [K02649]
EGLN2 (112398): egl-9 family hypoxia inducible factor 2 [K09592; EC 1.14.11.29]
EGLN3 (112399): egl-9 family hypoxia inducible factor 3 [K09592; EC 1.14.11.29]
CREBBP (1387): CREB binding lysine acetyltransferase [K04498; EC 2.3.1.48]
CYBB (1536): cytochrome b-245 beta chain [K21421; EC 1.-.-.-]
LDHAL6A (160287): lactate dehydrogenase A like 6A [K00016; EC 1.1.1.27]
EDN1 (1906): endothelin 1 [K16366]
EGF (1950): epidermal growth factor [K04357]
EGFR (1956): epidermal growth factor receptor [K04361; EC 2.7.10.1]
EIF4E (1977): eukaryotic translation initiation factor 4E [K03259]
EIF4EBP1 (1978): eukaryotic translation initiation factor 4E binding protein 1 [K07205]
ENO1 (2023): enolase 1 [K01689; EC 4.2.1.11]
ENO2 (2026): enolase 2 [K01689; EC 4.2.1.11]
ENO3 (2027): enolase 3 [K01689; EC 4.2.1.11]
EP300 (2033): EP300 lysine acetyltransferase [K04498; EC 2.3.1.48]
EPAS1 (2034): endothelial PAS domain protein 1 [K09095]
EPO (2056): erythropoietin [K05437]
ERBB2 (2064): erb-b2 receptor tyrosine kinase 2 [K05083; EC 2.7.10.1]
AKT1 (207): AKT serine/threonine kinase 1 [K04456; EC 2.7.11.1]
AKT2 (208): AKT serine/threonine kinase 2 [K04456; EC 2.7.11.1]
ALDOA (226): aldolase, fructose-bisphosphate A [K01623; EC 4.1.2.13]
ALDOB (229): aldolase, fructose-bisphosphate B [K01623; EC 4.1.2.13]
ALDOC (230): aldolase, fructose-bisphosphate C [K01623; EC 4.1.2.13]
FLT1 (2321): fms related receptor tyrosine kinase 1 [K05096; EC 2.7.10.1]
MTOR (2475): mechanistic target of rapamycin kinase [K07203; EC 2.7.11.1]
EIF4E1B (253314): eukaryotic translation initiation factor 4E family member 1B [K03259]
GAPDH (2597): glyceraldehyde-3-phosphate dehydrogenase [K00134; EC 1.2.1.12]
ANGPT1 (284): angiopoietin 1 [K05465]
ANGPT2 (285): angiopoietin 2 [K05466]
MKNK2 (2872): MAPK interacting serine/threonine kinase 2 [K04372; EC 2.7.11.1]
HIF1A (3091): hypoxia inducible factor 1 subunit alpha [K08268]
HK1 (3098): hexokinase 1 [K00844; EC 2.7.1.1]
HK2 (3099): hexokinase 2 [K00844; EC 2.7.1.1]
HK3 (3101): hexokinase 3 [K00844; EC 2.7.1.1]
HMOX1 (3162): heme oxygenase 1 [K00510; EC 1.14.14.18]
IFNG (3458): interferon gamma [K04687]
IFNGR1 (3459): interferon gamma receptor 1 [K05132]
IFNGR2 (3460): interferon gamma receptor 2 [K05133]
IGF1 (3479): insulin like growth factor 1 [K05459]
IGF1R (3480): insulin like growth factor 1 receptor [K05087; EC 2.7.10.1]
IL6 (3569): interleukin 6 [K05405]
IL6R (3570): interleukin 6 receptor [K05055]
INS (3630): insulin [K04526]
INSR (3643): insulin receptor [K04527; EC 2.7.10.1]
LDHA (3939): lactate dehydrogenase A [K00016; EC 1.1.1.27]
LDHB (3945): lactate dehydrogenase B [K00016; EC 1.1.1.27]
LDHC (3948): lactate dehydrogenase C [K00016; EC 1.1.1.27]
ARNT (405): aryl hydrocarbon receptor nuclear translocator [K09097]
LTBR (4055): lymphotoxin beta receptor [K03159]
NFKB1 (4790): nuclear factor kappa B subunit 1 [K02580]
NOS2 (4843): nitric oxide synthase 2 [K13241; EC 1.14.13.39]
NOS3 (4846): nitric oxide synthase 3 [K13242; EC 1.14.13.39]
NPPA (4878): natriuretic peptide A [K12334]
SERPINE1 (5054): serpin family E member 1 [K03982]
ANGPT4 (51378): angiopoietin 4 [K05467]
PDHA1 (5160): pyruvate dehydrogenase E1 subunit alpha 1 [K00161; EC 1.2.4.1]
PDHA2 (5161): pyruvate dehydrogenase E1 subunit alpha 2 [K00161; EC 1.2.4.1]
PDHB (5162): pyruvate dehydrogenase E1 subunit beta [K00162; EC 1.2.4.1]
PDK1 (5163): pyruvate dehydrogenase kinase 1 [K12077; EC 2.7.11.2]
PFKFB3 (5209): 6-phosphofructo-2-kinase/fructose-2,6-biphosphatase 3 [K01103; EC 2.7.1.105, 3.1.3.46]
PFKL (5211): phosphofructokinase, liver type [K00850; EC 2.7.1.11]
PFKM (5213): phosphofructokinase, muscle [K00850; EC 2.7.1.11]
PFKP (5214): phosphofructokinase, platelet [K00850; EC 2.7.1.11]
PGK1 (5230): phosphoglycerate kinase 1 [K00927; EC 2.7.2.3]
PGK2 (5232): phosphoglycerate kinase 2 [K00927; EC 2.7.2.3]
PIK3CA (5290): phosphatidylinositol-4,5-bisphosphate 3-kinase catalytic subunit alpha [K00922; EC 2.7.1.153]
PIK3CB (5291): phosphatidylinositol-4,5-bisphosphate 3-kinase catalytic subunit beta [K00922; EC 2.7.1.153]
PIK3CD (5293): phosphatidylinositol-4,5-bisphosphate 3-kinase catalytic subunit delta [K00922; EC 2.7.1.153]
PIK3R1 (5295): phosphoinositide-3-kinase regulatory subunit 1 [K02649]
PIK3R2 (5296): phosphoinositide-3-kinase regulatory subunit 2 [K02649]
PLCG1 (5335): phospholipase C gamma 1 [K01116; EC 3.1.4.11]
PLCG2 (5336): phospholipase C gamma 2 [K05859; EC 3.1.4.11]
EGLN1 (54583): egl-9 family hypoxia inducible factor 1 [K09592; EC 1.14.11.29]
PRKCA (5578): protein kinase C alpha [K02677; EC 2.7.11.13]
PRKCB (5579): protein kinase C beta [K02677, K19662; EC 2.7.11.13, 2.7.11.13]
PRKCG (5582): protein kinase C gamma [K02677, K19663; EC 2.7.11.13, 2.7.11.13]
MAPK1 (5594): mitogen-activated protein kinase 1 [K04371; EC 2.7.11.24]
MAPK3 (5595): mitogen-activated protein kinase 3 [K04371; EC 2.7.11.24]
MAP2K1 (5604): mitogen-activated protein kinase kinase 1 [K04368; EC 2.7.12.2]
MAP2K2 (5605): mitogen-activated protein kinase kinase 2 [K04369; EC 2.7.12.2]
BCL2 (596): BCL2 apoptosis regulator [K02161]
RELA (5970): RELA proto-oncogene, NF-kB subunit [K04735]
RPS6 (6194): ribosomal protein S6 [K02991]
RPS6KB1 (6198): ribosomal protein S6 kinase B1 [K04688; EC 2.7.11.1]
RPS6KB2 (6199): ribosomal protein S6 kinase B2 [K04688; EC 2.7.11.1]
SLC2A1 (6513): solute carrier family 2 member 1 [K07299]
STAT3 (6774): signal transducer and activator of transcription 3 [K04692]
ELOC (6921): elongin C [K03872]
ELOB (6923): elongin B [K03873]
TEK (7010): TEK receptor tyrosine kinase [K05121; EC 2.7.10.1]
TF (7018): transferrin [K14736]
TFRC (7037): transferrin receptor [K06503]
TIMP1 (7076): TIMP metallopeptidase inhibitor 1 [K16451]
TLR4 (7099): toll like receptor 4 [K10160]
VEGFA (7422): vascular endothelial growth factor A [K05448]
VHL (7428): von Hippel-Lindau tumor suppressor [K03871]
HKDC1 (80201): hexokinase domain containing 1 [K00844; EC 2.7.1.1]
CAMK2A (815): calcium/calmodulin dependent protein kinase II alpha [K04515; EC 2.7.11.17]
CAMK2B (816): calcium/calmodulin dependent protein kinase II beta [K04515; EC 2.7.11.17]
CAMK2D (817): calcium/calmodulin dependent protein kinase II delta [K04515; EC 2.7.11.17]
CAMK2G (818): calcium/calmodulin dependent protein kinase II gamma [K04515; EC 2.7.11.17]
CUL2 (8453): cullin 2 [K03870]
PIK3R3 (8503): phosphoinositide-3-kinase regulatory subunit 3 [K02649]
MKNK1 (8569): MAPK interacting serine/threonine kinase 1 [K04372; EC 2.7.11.1]
LDHAL6B (92483): lactate dehydrogenase A like 6B [K00016; EC 1.1.1.27]
EIF4E2 (9470): eukaryotic translation initiation factor 4E family member 2 [K03259]
RBX1 (9978): ring-box 1 [K03868; EC 2.3.2.32]

## Compounds on the reference map, across all species
ATP; Oxygen; Pyruvate; Acetyl-CoA; 2-Oxoglutarate; D-Glucose; Ascorbate; Calcium cation; Diacylglycerol; (S)-Lactate; Lipopolysaccharide; Nitric oxide; Superoxide; D-myo-Inositol 1,4,5-trisphosphate; Fe2+

## Network elements
HIF-1 signaling pathway (N00079): HIF1A == ARNT => (SLC2A1,VEGFA,TGFB,PDGFB,TGFA)

## Drugs
Icrucumab (USAN/INN); Rebastinib (USAN); Cindunistat (USAN/INN); Nesvacumab (USAN/INN); Rebastinib Tosylate (USAN); Cindunistat hydrochloride maleate (USAN); Firtecan pegol (USAN/INN); Roxadustat (JAN/USAN/INN); Daprodustat (JAN/USAN/INN); Vadadustat (JAN/USAN/INN); Molidustat sodium (JAN/USAN); Tomivosertib (USAN/INN); Tomivosertib hydrochloride (USAN); Enarodustat (JAN); Razuprotafib (USAN); Pabinafusp alfa (genetical recombination) (JAN); Belzutifan (JAN/USAN/INN); Molidustat (USAN/INN); Inobrodib (USAN); Trontinemab (USAN/INN); Tividenofusp alfa (USAN/INN); Pocenbrodib (USAN/INN); Pocenbrodib hydrochloride (USAN)

## Related pathways
Citrate cycle (TCA cycle); MAPK signaling pathway; Calcium signaling pathway; Ubiquitin mediated proteolysis; mTOR signaling pathway; PI3K-Akt signaling pathway; VEGF signaling pathway

## References
Semenza GL. Oxygen homeostasis. Wiley Interdiscip Rev Syst Biol Med 2:336-61 (2010) doi:10.1002/wsbm.69
Mole DR and Ratcliffe PJ. Cellular oxygen sensing in health and disease. Pediatr Nephrol 23:681-94 (2008) doi:10.1007/s00467-007-0632-x
Kaelin WG Jr and Ratcliffe PJ. Oxygen sensing by metazoans: the central role of the HIF hydroxylase pathway. Mol Cell 30:393-402 (2008) doi:10.1016/j.molcel.2008.04.009
Palazon A et al. Molecular pathways: hypoxia response in immune cells fighting or promoting cancer. Clin Cancer Res 18:1207-13 (2012) doi:10.1158/1078-0432.CCR-11-1591
Majmundar AJ et al. Hypoxia-inducible factors and the response to hypoxic stress. Mol Cell 40:294-309 (2010) doi:10.1016/j.molcel.2010.09.022
Greer SN et al. The updated biology of hypoxia-inducible factor. EMBO J 31:2448-60 (2012) doi:10.1038/emboj.2012.125
Zagorska A and Dulak J. HIF-1: the knowns and unknowns of hypoxia sensing. Acta Biochim Pol 51:563-85 (2004)
Semenza GL. Regulation of oxygen homeostasis by hypoxia-inducible factor 1. Physiology (Bethesda) 24:97-106 (2009) doi:10.1152/physiol.00045.2008
Wenger RH et al. Integration of oxygen signaling at the consensus HRE. Sci STKE 2005:re12 (2005) doi:10.1126/stke.3062005re12
Lee JW et al. Hypoxia-inducible factor (HIF-1)alpha: its protein stability and biological functions. Exp Mol Med 36:1-12 (2004) doi:10.1038/emm.2004.1
Weidemann A and Johnson RS. Biology of HIF-1alpha. Cell Death Differ 15:621-7 (2008) doi:10.1038/cdd.2008.12
Harris AL. Hypoxia--a key regulatory factor in tumour growth. Nat Rev Cancer 2:38-47 (2002) doi:10.1038/nrc704
Knaup KX et al. Mutual regulation of hypoxia-inducible factor and mammalian target of rapamycin as a function of oxygen availability. Mol Cancer Res 7:88-98 (2009) doi:10.1158/1541-7786.MCR-08-0288
Kaluz S et al. Regulation of gene expression by hypoxia: integration of the HIF-transduced hypoxic signal at the hypoxia-responsive element. Clin Chim Acta 395:6-13 (2008) doi:10.1016/j.cca.2008.05.002
Cadenas S et al. Mitochondrial reprogramming through cardiac oxygen sensors in ischaemic heart disease. Cardiovasc Res 88:219-28 (2010) doi:10.1093/cvr/cvq256
Berchner-Pfannschmidt U et al. Oxygen-sensing under the influence of nitric oxide. Cell Signal 22:349-56 (2010) doi:10.1016/j.cellsig.2009.10.004
